4-Carboxy-2-hydroxy-6-methoxy-6-oxohexa-2,4-dienoate <=> 2-Pyrone-4,6-dicarboxylate + Methanol
KEGG reaction R09274

Equation:
4-Carboxy-2-hydroxy-6-methoxy-6-oxohexa-2,4-dienoate <=> 2-Pyrone-4,6-dicarboxylate + Methanol

Compounds:
* Methanol (C00132, CH4O)
* 2-Pyrone-4,6-dicarboxylate (C03671, C7H4O6)
* 4-Carboxy-2-hydroxy-6-methoxy-6-oxohexa-2,4-dienoate (C18345, C8H8O7)

Substrate-product pairs:
* Methanol / 4-Carboxy-2-hydroxy-6-methoxy-6-oxohexa-2,4-dienoate (RC00461)
* 2-Pyrone-4,6-dicarboxylate / 4-Carboxy-2-hydroxy-6-methoxy-6-oxohexa-2,4-dienoate (RC02477)

Pathways:
* Aminobenzoate degradation (map00627)
* Microbial metabolism in diverse environments (map01120)

Comment:
* spontaneous
